Pathway: CTP biosynthesis via de novo pathway
Organism: Yersinia pseudotuberculosis serotype I (strain IP32953)

Class: Pyrimidine metabolism

Sub-pathway: UDP from UMP (UMPK route)
Step 1 of 1: Uridylate kinase, gene pyrH (YPTB3001), UniProt Q667J1, EC 2.7.4.22
  UMP + ATP = UDP + ADP [RHEA:24400]
  Regulation: Allosterically activated by GTP. Inhibited by UTP.
  Location: Cytoplasm
  Function: Catalyzes the reversible phosphorylation of UMP to UDP.
  Evidence for the pathway: by sequence model

Sub-pathway: CTP from UDP
Step 2 of 2: CTP synthase, gene pyrG (YPTB0754), UniProt Q66ED9, EC 6.3.4.2
  UTP + L-glutamine + ATP + H2O = CTP + L-glutamate + ADP + phosphate + 2 H(+) [RHEA:26426]
  L-glutamine + H2O = L-glutamate + NH4(+) [RHEA:15889]
  UTP + NH4(+) + ATP = CTP + ADP + phosphate + 2 H(+) [RHEA:16597]
  Regulation: Allosterically activated by GTP, when glutamine is the substrate; GTP has no effect on the reaction when ammonia is the substrate. The allosteric effector GTP functions by stabilizing the protein conformation that binds the tetrahedral intermediate(s) formed during glutamine hydrolysis. Inhibited by the product CTP, via allosteric rather than competitive inhibition.
  Evidence for the pathway: by sequence model
